A drug

Properties
* Formula: (C12H19NO3)2. H2SO4
* Exact mass: 548.2404
* Mol weight: 548.65

Efficacy
* Bronchodilator, beta2-Adrenergic receptor agonist

Diseases
* Asthma
* Emphysema

Targets
* ADRB2

Pathways of the targets
* Calcium signaling pathway (hsa04020)
* cAMP signaling pathway (hsa04024)
* Neuroactive ligand-receptor interaction (hsa04080)

Class
* Cardiovascular agent
* DG01456  Adrenergic receptor agonist
* DG01455  beta-Adrenergic receptor agonist
* DG01452  beta2-Adrenergic receptor agonist

Name of this drug: Terbutaline sulfate (JP19/USP)
KEGG drug D00688
Also called: Brethine (TN)

Products
* TERBUTALINE SULFATE (ANI Pharmaceuticals), TERBUTALINE SULFATE (Amneal Pharmaceuticals of New York LLC), TERBUTALINE SULFATE (Chartwell RX), TERBUTALINE SULFATE (Fresenius Kabi USA), TERBUTALINE SULFATE (Henry Schein), TERBUTALINE SULFATE (Hikma Pharmaceuticals USA), TERBUTALINE SULFATE (Hikma Pharmaceuticals USA), TERBUTALINE SULFATE (Lannett Company), TERBUTALINE SULFATE (Medical Purchasing Solutions. LLC), TERBUTALINE SULFATE (Proficient Rx LP), TERBUTALINE SULFATE (Upsher-Smith Laboratories)

Classification
* Anatomical Therapeutic Chemical (ATC) classification > R RESPIRATORY SYSTEM > R03 DRUGS FOR OBSTRUCTIVE AIRWAY DISEASES > R03A ADRENERGICS, INHALANTS > R03AC Selective beta-2-adrenoreceptor agonists > R03AC03 Terbutaline
* Anatomical Therapeutic Chemical (ATC) classification > R RESPIRATORY SYSTEM > R03 DRUGS FOR OBSTRUCTIVE AIRWAY DISEASES > R03C ADRENERGICS FOR SYSTEMIC USE > R03CC Selective beta-2-adrenoreceptor agonists > R03CC03 Terbutaline
* USP drug classification > Respiratory Tract/Pulmonary Agents > Bronchodilators, Sympathomimetic > Terbutaline
* Therapeutic category of drugs in Japan > 2  Agents affecting individual organs > 22  Respiratory organ agents > 225  Bronchodilators > 2252  Isoprenalines
* Drug groups > Cardiovascular agent > DG01456  Adrenergic receptor agonist > DG01455  beta-Adrenergic receptor agonist > DG01452  beta2-Adrenergic receptor agonist > DG01046  Terbutaline
* Target-based classification of drugs > G Protein-coupled receptors > Rhodopsin family > Adrenaline > ADRB2
* Drugs listed in the Japanese Pharmacopoeia > Chemicals

Comment
* Phenethylamine derivative
* Therapeutic category: 2252
* ATC code: R03AC03 R03CC03
* Chemical structure group: DG01046
* Product (DG01046): D00688<JP/US>

Cross-references
* CAS: 23031-32-5
* PubChem: 7847754
* ChEBI: 9450
* LigandBox: D00688
* J-GLOBAL: J321.168A
